impdh2 (ZFIN:ZDB-GENE-030114-5)
GO-CAM causal activity model. Organism: Danio rerio.

Annotated activities:
- impdh2 acts causally upstream of or within circadian rhythm [mutant phenotype: PMID 25714999]